# HIF1AN (hypoxia inducible factor 1 subunit alpha inhibitor)

Organism: Homo sapiens
Source: OmniPath curated transcription factor targets

Targets, with the resources that list them (2):
- ZNF225 (zinc finger protein 225): KEGG
- MAFB (MAF bZIP transcription factor B): KEGG
